# ENTPD1
Organism: Homo sapiens
Protein name: Ectonucleoside triphosphate diphosphohydrolase 1

Receptors in cell-cell communication lists:
- ADORA1 (Adenosine receptor A1): listed by CellChatDB (via LIANA), CellChatDB v2, CellPhoneDB (via LIANA), CellPhoneDB v5, Cellinker (via LIANA), LIANA consensus, NicheNet v2, OmniPath ligrecextra; CD39 signalling; cell-cell contact; Signaling by Ectonucleoside; ligand-receptor; PMID 21677139
- ADORA2A (Adenosine receptor A2a): listed by CellChatDB (via LIANA), CellChatDB v2, CellPhoneDB (via LIANA), CellPhoneDB v5, Cellinker (via LIANA), LIANA consensus, NicheNet v2, OmniPath ligrecextra; CD39 signalling; cell-cell contact; Signaling by Ectonucleoside; ligand-receptor; PMID 21677139
- ADORA2B (Adenosine receptor A2b): listed by CellChatDB (via LIANA), CellChatDB v2, CellPhoneDB (via LIANA), CellPhoneDB v5, Cellinker (via LIANA), LIANA consensus, NicheNet v2, OmniPath ligrecextra; CD39 signalling; cell-cell contact; Signaling by Ectonucleoside; ligand-receptor; PMID 21677139
- TMIGD3 (Transmembrane domain-containing protein TMIGD3): listed by CellChatDB (via LIANA), CellChatDB v2, Cellinker (via LIANA), LIANA consensus, NicheNet v2; CD39 signalling; cell-cell contact; PMID 21677139
- ADORA3 (Adenosine receptor A3): listed by CellPhoneDB (via LIANA), CellPhoneDB v5, LIANA consensus, OmniPath ligrecextra; Signaling by Ectonucleoside; ligand-receptor